EC 2.8.2.1: aryl sulfotransferase (BRENDA) (part 9 of 10)

Protein in Canis lupus familiaris: isozymes A and B [Romain 1982]; SULT1A1 (Q29476) (SULT1A1 (Q29476): SULT1A1, 100% identical in amino acid sequence with GenBank accession number D29807; SULT1A1 (Q29476): P-PST, 100% identical in amino acid sequence with GenBank accession number AY069922) [Tsoi 2002]; SULT1A1 (Q29476) (ST1A7) [Duffel 2001]; enzyme form SULT1D1 [Tsoi 2004]
Reaction and mechanism in Canis lupus familiaris: 3'-phosphoadenylyl sulfate + a phenol = adenosine 3',5'-bisphosphate + an aryl sulfate (mechanism) [Duffel 2001]
Substrates and products in Canis lupus familiaris: 3'-phosphoadenylyl sulfate + a phenol -> adenosine 3',5'-bisphosphate + an aryl sulfate [Romain 1982, Tsoi 2002]; 3'-phosphoadenylylsulfate + 2-hydroxyestradiol -> adenosine 3',5'-bisphosphate + estradiol 2-sulfate [Romain 1982]; 3'-phosphoadenylylsulfate + 2-hydroxyestrone -> adenosine 3',5'-bisphosphate + estrone 2-sulfate [Romain 1982]; 3'-phosphoadenylylsulfate + 4-nitrophenol -> adenosine 3',5'-bisphosphate + 4-nitrophenyl sulfate [Romain 1982, Tsoi 2002]; 3'-phosphoadenylylsulfate + adrenaline -> adenosine 3',5'-bisphosphate + adrenaline sulfate [Romain 1982]; 3'-phosphoadenylylsulfate + dopamine -> adenosine 3',5'-bisphosphate + ? [Romain 1982, Duffel 2001]; 3'-phosphoadenylylsulfate + norepinephrine -> adenosine 3',5'-bisphosphate + norepinephrine sulfate (i.e. noradrenalin; product: i.e. noradrenalin sulfate) [Romain 1982]; isoenzyme B catalyzes the sulfurylation of a wider range of substrates than A which is preferentially active with dopamine [Romain 1982]; 3'-phosphoadenylylsulfate + 2-naphthol -> adenosine 3',5'-bisphosphate + 2-naphthyl sulfate (SULT1A1) [Tsoi 2002]; 3'-phosphoadenylylsulfate + 4-nitrophenol -> adenosine 3',5'-bisphosphate + 4-nitrophenyl sulfate (SULT1A1) [Tsoi 2002, Duffel 2001]; 3'-phosphoadenylylsulfate + beta-estradiol -> adenosine 3',5'-bisphosphate + ? (SULT1A1) [Tsoi 2002]; 3'-phosphoadenylylsulfate + dopamine -> adenosine 3',5'-bisphosphate + ? (SULT1A1) [Tsoi 2002]; 3'-phosphoadenylylsulfate + minoxidil -> adenosine 3',5'-bisphosphate + minoxidil sulfate (SULT1A1) [Tsoi 2002]; no activity with dehydroepiandrosterone [Tsoi 2002]; 3'-phosphoadenylyl sulfate + a phenol <=> adenosine 3',5'-bisphosphate + an aryl sulfate [Duffel 2001]; different enzyme forms show overlapping substrate specificities, overview [Duffel 2001]; 3'-phosphoadenylylsulfate + 4-nitrophenol -> adenosine 3',5'-bisphosphate + 4-nitrophenyl sulfate (enzyme form SULT1D1) [Tsoi 2004]; 3'-phosphoadenylylsulfate + dopamine -> adenosine 3',5'-bisphosphate + ? (enzyme form SULT1D1) [Tsoi 2004]
Metals and ions in Canis lupus familiaris: KCl [Romain 1982]
Activators (+) in Canis lupus familiaris: EDTA (10 mM, stimulates isozymes A and B) [Romain 1982]
Inhibitors (-) in Canis lupus familiaris: Ca2+ [Romain 1982]; Cu2+ [Romain 1982]; KCl (50 mM, 60% inhibition of isoenzyme A, slight activation of isoenzyme B) [Romain 1982]; Mg2+ [Romain 1982]; Zn2+ [Romain 1982]; 1-naphthol (SULT1A1, substrate inhibition at 0.0005 mM) [Tsoi 2002]; 4-nitrophenol (SULT1A1, substrate inhibition at 0.001 mM) [Tsoi 2002]; 4-nitrophenol (substrate inhibition, enzyme form SULT1D1) [Tsoi 2004]; dopamine (substrate inhibition, enzyme form SULT1D1) [Tsoi 2004]
Ki in Canis lupus familiaris: 0.061 mM for dopamine (substrate inhibition, wild-type enzyme, enzyme form SULT1D1) [Tsoi 2004]; 0.063 mM for 4-nitrophenol (substrate inhibition, mutant enzyme D247L, enzyme form SULT1D1) [Tsoi 2004]; 1 mM for 4-nitrophenol (substrate inhibition, wild-type enzyme, enzyme form SULT1D1) [Tsoi 2004]
KM in Canis lupus familiaris: 0.0017 mM for 3'-phosphoadenylylsulfate (with dopamine, isoenzyme A, pH 6.0, 37°C) [Romain 1982]; 0.0062 mM for dopamine (isoenzyme B, pH 9.5, 37°C) [Romain 1982]; 0.0177 mM for dopamine (isoenzyme A, pH 6.0, 37°C) [Romain 1982]; 0.026 mM for 3'-phosphoadenylylsulfate (with dopamine, isoenzyme B, pH 9.5, 37°C) [Romain 1982]; 0.000069 mM for 4-nitrophenol (SULT1A1, pH 7.3-7.4) [Tsoi 2002]; 0.00015 mM for 4-nitrophenol (SULT1A1, pH 7.0) [Tsoi 2002]; 0.014 mM for beta-estradiol (SULT1A1, pH 7.3-7.4) [Tsoi 2002]; 0.175 mM for dopamine (SULT1A1, pH 7.0) [Tsoi 2002]; 0.18 mM for dopamine (SULT1A1, pH 7.3-7.4) [Tsoi 2002]; 0.55 mM for minoxidil (SULT1A1, pH 7.3-7.4) [Tsoi 2002]; kinetics [Duffel 2001]; 0.0015 mM for 4-nitrophenol (mutant enzyme D247L, enzyme form SULT1D1) [Tsoi 2004]; 0.0036 mM for dopamine (wild-type enzyme, enzyme form SULT1D1) [Tsoi 2004]; 0.031 mM for dopamine (mutant enzyme D247L, enzyme form SULT1D1) [Tsoi 2004]; 0.037 mM for dopamine (mutant enzyme O86D, enzyme form SULT1D1) [Tsoi 2004]; 0.18 mM for 4-nitrophenol (wild-type enzyme, enzyme form SULT1D1) [Tsoi 2004]; 1.6 mM for 4-nitrophenol (mutant enzyme O86D, enzyme form SULT1D1) [Tsoi 2004]
kcat in Canis lupus familiaris: 0.026 s-1 for 4-nitrophenol (mutant enzyme D247L, enzyme form SULT1D1) [Tsoi 2004]; 0.028 s-1 for dopamine (mutant enzyme D247L, enzyme form SULT1D1) [Tsoi 2004]; 0.089 s-1 for 4-nitrophenol (mutant enzyme O86D, enzyme form SULT1D1) [Tsoi 2004]; 0.09 s-1 for dopamine (mutant enzyme O86D, enzyme form SULT1D1) [Tsoi 2004]; 0.15 s-1 for 4-nitrophenol (wild-type enzyme, enzyme form SULT1D1) [Tsoi 2004]; 0.18 s-1 for dopamine (wild-type enzyme, enzyme form SULT1D1) [Tsoi 2004]
Specific activity in Canis lupus familiaris: 0.0016 µmol/min/mg (purified isozyme A) [Romain 1982]; 0.0036 µmol/min/mg (purified isozyme B) [Romain 1982]
Localisation in Canis lupus familiaris: cytosol (SULT1A1) [Tsoi 2002]
Source tissue in Canis lupus familiaris: liver [Romain 1982, Duffel 2001]; colon (SULT1A1) [Tsoi 2002]; duodenum [Tsoi 2002]; duodenum (SULT1A1) [Tsoi 2002]; duodenum (higher content in male than in female dogs) [Tsoi 2002]; ileum [Tsoi 2002]; ileum (SULT1A1) [Tsoi 2002]; ileum (higher content in male than in female dogs) [Tsoi 2002]; jejunum [Tsoi 2002]; jejunum (SULT1A1) [Tsoi 2002]; jejunum (higher content in male than in female dogs) [Tsoi 2002]; kidney (SULT1A1, higher content in male than in female dogs) [Tsoi 2002]; liver (SULT1A1) [Tsoi 2002]; lung (SULT1A1) [Tsoi 2002]; rectum (SULT1A1) [Tsoi 2002]; skin (SULT1A1) [Tsoi 2002]
Variants in Canis lupus familiaris: A146D (sulfation activity of the mutant is strongly decreased for the substrates 4-nitrophenol and dopamine, enzyme form SULT1D1) [Tsoi 2004]; A146Q (sulfation activity of the mutant is strongly decreased for the substrates 4-nitrophenol and dopamine, enzyme form SULT1D1) [Tsoi 2004]; D247L (21fold better sulfation of 4-nitrophenol (120fold decrease in KM-value) and 54fold less efficient in sulfation of dopamine (8fold increase in KM-value) compared to wild-type enzyme. Preference is switched from dopamine to 4-nitrophenol, enzyme form SULT1D1) [Tsoi 2004]; I86D (sulfation activity of the mutant is strongly decreased for the substrates 4-nitrophenol and dopamine, enzyme form SULT1D1) [Tsoi 2004]
Molecular weight in Canis lupus familiaris: 60000 Da (gel filtration) [Romain 1982]
pH optimum in Canis lupus familiaris: 5.5 (with substrate 4-nitrophenol, isoenzyme B) [Romain 1982]; 6 (with substrate dopamine, isoenzyme A) [Romain 1982]; 6.5 (isoenzyme A) [Romain 1982]; 6.5 (with substrate 4-nitrophenol) [Romain 1982]; 9.5 (with substrate dopamine, isoenzyme B) [Romain 1982]; 7 (assay at) [Tsoi 2002]; 7.4 (assay at) [Tsoi 2002]
Temperature optimum in Canis lupus familiaris: 37 °C (assay at) [Romain 1982]
Cloning in Canis lupus familiaris: DNA and amino acid sequence determination and analysis, functional expression in Escherichia coli [Tsoi 2002]; DNA and amino acid sequence determination and analysis, functional expression in Escherichia coli BL21(DE3) as His-tagged protein [Tsoi 2002]; wild-type and mutant enzymes [Tsoi 2004]
Purification in Canis lupus familiaris: isozyme A 18fold, isozyme B 35fold [Romain 1982]; recombinant His-tagged enzyme from Escherichia coli [Tsoi 2002]
Names used in Canis lupus familiaris: SULT [Tsoi 2002, Duffel 2001]; SULT1D1 [Tsoi 2004]

Protein in Bos taurus: studied in [Bartzatt 1994, Fernando 1993]; ST1A6 [Duffel 2001]; SULT1A1 (P50227) [Chodavarapu 2007]; SULT1A1 (P50227) (isoform SULT1A1) [Beckmann 2020]
Reaction and mechanism in Bos taurus: 3'-phosphoadenylyl sulfate + a phenol = adenosine 3',5'-bisphosphate + an aryl sulfate (mechanism) [Duffel 2001]
Natural substrates and products in Bos taurus: 3'-phosphoadenylylsulfate + a phenol -> adenosine 3',5'-bisphosphate + an aryl sulfate (enzyme may be considered as detoxification enzyme which catalyzes the conjugation of xenobiotics containing a phenol group or of phenolic compounds generated by endogenous oxidation) [Bartzatt 1994]; 3'-phosphoadenylylsulfate + a phenol -> adenosine 3',5'-bisphosphate + an aryl sulfate [Duffel 2001]; 3'-phosphoadenylyl sulfate + a phenol -> adenosine 3',5'-bisphosphate + an aryl sulfate [Chodavarapu 2007]
Substrates and products in Bos taurus: 3'-phosphoadenylyl sulfate + a phenol -> adenosine 3',5'-bisphosphate + an aryl sulfate [Bartzatt 1994, Fernando 1993]; 3'-phosphoadenylylsulfate + 1-naphthol -> adenosine 3',5'-bisphosphate + 1-naphthyl sulfate (highest activity among simple phenols tested) [Fernando 1993]; tyrosine and its derivatives [Fernando 1993]; 3'-phosphoadenylyl sulfate + a phenol <=> adenosine 3',5'-bisphosphate + an aryl sulfate [Duffel 2001]; 3'-phosphoadenylylsulfate + 1-naphthol -> adenosine 3',5'-bisphosphate + 1-naphthyl sulfate [Duffel 2001]; 3'-phosphoadenylylsulfate + 2-naphthol -> adenosine 3',5'-bisphosphate + 2-naphthyl sulfate (ST1A6) [Duffel 2001]; different enzyme forms show overlapping substrate specificities, overview [Duffel 2001]; 3'-phosphoadenylyl sulfate + 7-hydroxycoumarin -> adenosine 3',5'-bisphosphate + 7-hydroxycoumarin sulfate [Chodavarapu 2007, Beckmann 2020]; 3'-phosphoadenylyl sulfate + 7-hydroxycoumarin -> adenosine 3',5'-bisphosphate + 7-hydroxycoumarin sulfate (SULT molecular dynamic, substrate 3'-phosphoadenylyl sulfate, i.e. PAPS, induces a structural change, overview) [Chodavarapu 2007]
Inhibitors (-) in Bos taurus: pyridoxal 5'-phosphate (50% inhibition at 0.001 mM, excess of 2-naphthol protects) [Bartzatt 1994]; 2,6-Dichloro-4-nitrophenol [Fernando 1993, Duffel 2001]; chlorpromazine [Fernando 1993]; acyl-CoA (weak inhibition) [Chodavarapu 2007]; CoA (reversible covalent inhibition, the inactivation of the dimeric enzyme is stoichiometric, binding structure and mechanism, overview) [Chodavarapu 2007]; coenzyme A [Chodavarapu 2007]; palmitoyl-CoA [Chodavarapu 2007]
Ki in Bos taurus: 0.023 mM for pyridoxal 5'-phosphate [Bartzatt 1994]; inhibition kinetics [Chodavarapu 2007]; 0.0021-0.0028 mM for CoA (pH 7.4, 25°C, recombinant SULT1A1, method B) [Chodavarapu 2007]; 0.00573 mM for CoA (pH 7.4, 25°C, recombinant SULT1A1, method A) [Chodavarapu 2007]; 0.00577 mM for coenzyme A [Chodavarapu 2007]
KM in Bos taurus: kinetics [Duffel 2001]; 0.000526 mM for 7-hydroxycoumarin (wild-type, pH 7.4, temperature not specified in the publication) [Beckmann 2020]; 0.000815 mM for 3'-phosphoadenylyl sulfate (wild-type, pH 7.4, temperature not specified in the publication) [Beckmann 2020]; 0.001394 mM for 3'-phosphoadenylyl sulfate (mutant W53Y, pH 7.4, temperature not specified in the publication) [Beckmann 2020]; 0.00187 mM for 7-hydroxycoumarin (mutant W53A, pH 7.4, temperature not specified in the publication) [Beckmann 2020]; 0.00208 mM for 7-hydroxycoumarin (mutant W53Y, pH 7.4, temperature not specified in the publication) [Beckmann 2020]; 0.003 mM for 7-hydroxycoumarin (mutant W53L, pH 7.4, temperature not specified in the publication) [Beckmann 2020]; 0.00519 mM for 3'-phosphoadenylyl sulfate (mutant W53L, pH 7.4, temperature not specified in the publication) [Beckmann 2020]; 0.00524 mM for 3'-phosphoadenylyl sulfate (mutant W53A, pH 7.4, temperature not specified in the publication) [Beckmann 2020]
kcat in Bos taurus: 0.069 s-1 for 3'-phosphoadenylyl sulfate (mutant W53A, pH 7.4, temperature not specified in the publication) [Beckmann 2020]; 0.125 s-1 for 3'-phosphoadenylyl sulfate (mutant W53L, pH 7.4, temperature not specified in the publication) [Beckmann 2020]; 0.141 s-1 for 3'-phosphoadenylyl sulfate (wild-type, pH 7.4, temperature not specified in the publication) [Beckmann 2020]; 0.18 s-1 for 3'-phosphoadenylyl sulfate (mutant W53Y, pH 7.4, temperature not specified in the publication) [Beckmann 2020]
kcat/KM in Bos taurus: 13 mM-1 s-1 for 3'-phosphoadenylyl sulfate (mutant W53A, pH 7.4, temperature not specified in the publication) [Beckmann 2020]; 24 mM-1 s-1 for 3'-phosphoadenylyl sulfate (mutant W53L, pH 7.4, temperature not specified in the publication) [Beckmann 2020]; 129 mM-1 s-1 for 3'-phosphoadenylyl sulfate (mutant W53Y, pH 7.4, temperature not specified in the publication) [Beckmann 2020]; 173 mM-1 s-1 for 3'-phosphoadenylyl sulfate (wild-type, pH 7.4, temperature not specified in the publication) [Beckmann 2020]
Localisation in Bos taurus: membrane [Fernando 1993]; microsome [Fernando 1993]
Source tissue in Bos taurus: lung [Bartzatt 1994]; liver [Fernando 1993, Duffel 2001]
Variants in Bos taurus: W53A (mutation decreases thermal stabilizations by 3'-phosphoadenosine-5'-phosphate plus pentachlorophenol) [Beckmann 2020]; W53L (mutation decreases thermal stabilizations by 3'-phosphoadenosine-5'-phosphate plus pentachlorophenol) [Beckmann 2020]; W53Y (mutation decreases thermal stabilizations by 3'-phosphoadenosine-5'-phosphate plus pentachlorophenol) [Beckmann 2020]
Subunits in Bos taurus: molecular modeling of the enzyme structure using the crystal structure PDB ID 1LS6 [Chodavarapu 2007]
pH optimum in Bos taurus: 5.7 [Fernando 1993]; 7.4 (assay at) [Chodavarapu 2007]
Temperature optimum in Bos taurus: 25 °C (assay at) [Chodavarapu 2007]
Thermal stability in Bos taurus: 42-45 °C (30 min, 50% inactivation, wild-type and mutants) [Beckmann 2020]; 45 °C (melting temperature, wild-type peaks at 45°C, with a domain-suggestive shoulder at 49°C) [Beckmann 2020]; 60 °C (melting temperature, wild-type in presence of 3'-phosphoadenosine-5'-phosphate plus pentachlorophenol) [Beckmann 2020]
Crystal structure in Bos taurus: homology modeling of the active site. Two phenylalanyl and one tyrosinyl group help create a hydrophobic pocket for phenolic acceptor substrates. Two arginyl and one lysyl residues, plus other groups, aid in the binding of 3'-phosphoadenosine-5'-phospho(sulfate) via electrostatic forces and H-bonding. The conserved histidine serves as the general base to initiate phenoxide anion stabilization and attack on the 3'-phosphoadenosine-5'-phosphosulfate sulfuryl group [Beckmann 2020]
Cloning in Bos taurus: expression of pTrc99A-bSULT1A1 in Escherichia coli DH5alpha [Chodavarapu 2007]; SULT1A1, expression in Escherichia coli strain DH5alpha [Chodavarapu 2007]
Purification in Bos taurus: DEAE-cellulose column chromatography [Chodavarapu 2007]; recombinant SULT1A1 from Escherichia coli strain DH5alpha by anion exchange chromatography and gel filtration [Chodavarapu 2007]
Names used in Bos taurus: ST [Duffel 2001]; phenol sulfotransferase [Chodavarapu 2007]; SULT1A1 [Chodavarapu 2007, Beckmann 2020]

Protein in Danio rerio: sult1st4 (Q6XZC1) (recombinant) [Liu 2005]; recombinant enzyme form SULT1 ST5 [Yasuda 2005]
Substrates and products in Danio rerio: 3'-phosphoadenylyl sulfate + 2-naphthylamine -> adenosine 3',5'-bisphosphate + naphthalen-2-ylsulfamic acid [Liu 2005]; 3'-phosphoadenylyl sulfate + beta-naphthol -> adenosine 3',5'-bisphosphate + 2-naphthyl sulfate [Liu 2005]; 3'-phosphoadenylyl sulfate + butylated hydroxyanisole -> adenosine 3',5'-bisphosphate + ? [Liu 2005]; 3'-phosphoadenylyl sulfate + catechin -> adenosine 3',5'-bisphosphate + ? [Liu 2005]; 3'-phosphoadenylyl sulfate + epicatechin -> adenosine 3',5'-bisphosphate + ? [Liu 2005]; 3'-phosphoadenylyl sulfate + epigallocatechin gallate -> adenosine 3',5'-bisphosphate + ? [Liu 2005]; 3'-phosphoadenylyl sulfate + kaempferol -> adenosine 3',5'-bisphosphate + ? [Liu 2005]; 3'-phosphoadenylyl sulfate + myricetin -> adenosine 3',5'-bisphosphate + ? [Liu 2005]; 3'-phosphoadenylyl sulfate + n-propyl gallate -> adenosine 3',5'-bisphosphate + ? [Liu 2005]; 3'-phosphoadenylyl sulfate + quercetin -> adenosine 3',5'-bisphosphate + ? [Liu 2005]; no actrivity with: 17beta-estradiol, L-dopa, D-dopa, dopamine, chlorogenic acid, daidzein, gallic acid [Liu 2005]; 3'-phosphoadenylylsulfate + 2-naphthol -> adenosine 3',5'-bisphosphate + 2-naphthylsulfate (recombinant enzyme form SULT1 ST5) [Yasuda 2005]; 3'-phosphoadenylylsulfate + 3,3',5-triiodo-D-thyronine -> adenosine 3',5'-bisphosphate + 3,3',5-triiodo-D-thyronine 4'-sulfate (recombinant enzyme form SULT1 ST5) [Yasuda 2005]; 3'-phosphoadenylylsulfate + 3,3',5-triiodo-L-thyronine -> adenosine 3',5'-bisphosphate + 3,3',5-triiodo-L-thyronine 4'-sulfate (recombinant enzyme form SULT1 ST5) [Yasuda 2005]; 3'-phosphoadenylylsulfate + 4-nitrophenol -> adenosine 3',5'-bisphosphate + 4-nitrophenyl sulfate (recombinant enzyme form SULT1 ST5) [Yasuda 2005]; 3'-phosphoadenylylsulfate + butylated hydroxyanisole -> adenosine 3',5'-bisphosphate + ? (recombinant enzyme form SULT1 ST5) [Yasuda 2005]; 3'-phosphoadenylylsulfate + caffeic acid -> adenosine 3',5'-bisphosphate + ? (recombinant enzyme form SULT1 ST5) [Yasuda 2005]; 3'-phosphoadenylylsulfate + catechin -> adenosine 3',5'-bisphosphate + ? (recombinant enzyme form SULT1 ST5) [Yasuda 2005]; 3'-phosphoadenylylsulfate + chlorogenic acid -> adenosine 3',5'-bisphosphate + ? (recombinant enzyme form SULT1 ST5) [Yasuda 2005]; 3'-phosphoadenylylsulfate + daidzein -> adenosine 3',5'-bisphosphate + ? (recombinant enzyme form SULT1 ST5) [Yasuda 2005]; 3'-phosphoadenylylsulfate + gallic acid -> adenosine 3',5'-bisphosphate + ? (recombinant enzyme form SULT1 ST5) [Yasuda 2005]
Substrates and products in Danio rerio: 3'-phosphoadenylylsulfate + genistein -> adenosine 3',5'-bisphosphate + ? (recombinant enzyme form SULT1 ST5) [Yasuda 2005]; 3'-phosphoadenylylsulfate + kaempferol -> adenosine 3',5'-bisphosphate + ? (recombinant enzyme form SULT1 ST5) [Yasuda 2005]; 3'-phosphoadenylylsulfate + L-thyroxine -> adenosine 3',5'-bisphosphate + L-thyroxine 4'-sulfate (recombinant enzyme form SULT1 ST5) [Yasuda 2005]; 3'-phosphoadenylylsulfate + myricetin -> adenosine 3',5'-bisphosphate + ? (recombinant enzyme form SULT1 ST5) [Yasuda 2005]; 3'-phosphoadenylylsulfate + n-propyl gallate -> adenosine 3',5'-bisphosphate + ? (recombinant enzyme form SULT1 ST5) [Yasuda 2005]; 3'-phosphoadenylylsulfate + quercetin -> adenosine 3',5'-bisphosphate + ? (recombinant enzyme form SULT1 ST5) [Yasuda 2005]
Metals and ions in Danio rerio: Cd2+ [Liu 2005]; Co2+ [Liu 2005]; Cu2+ [Liu 2005]; Fe2+ [Liu 2005]; Hg2+ [Liu 2005]; Zn2+ [Liu 2005]; Mn2+ (significant stimulation of enzyme form SULT1 ST5) [Yasuda 2005]
Inhibitors (-) in Danio rerio: Cd2+ (recombinant enzyme form SULT1 ST5) [Yasuda 2005]; Co2+ (recombinant enzyme form SULT1 ST5) [Yasuda 2005]; Cu2+ (recombinant enzyme form SULT1 ST5) [Yasuda 2005]; Fe2+ (recombinant enzyme form SULT1 ST5) [Yasuda 2005]; Hg2+ (recombinant enzyme form SULT1 ST5) [Yasuda 2005]; Pb2+ (recombinant enzyme form SULT1 ST5) [Yasuda 2005]; Zn2+ (recombinant enzyme form SULT1 ST5) [Yasuda 2005]
KM in Danio rerio: 0.0277 mM for 3,3',5-triiodo-D-thyronine (pH 8.0, 28°C, enzyme form SULT1 ST5) [Yasuda 2005]; 0.0387 mM for 3,3',5-triiodo-L-thyronine (pH 8.0, 28°C, enzyme form SULT1 ST5) [Yasuda 2005]; 0.0445 mM for L-thyroxine (pH 8.0, 28°C, enzyme form SULT1 ST5) [Yasuda 2005]; 0.0977 mM for beta-naphthol (pH 8.0, 28°C, enzyme form SULT1 ST5) [Yasuda 2005]
Localisation in Danio rerio: cytosol [Liu 2005, Yasuda 2005]
Source tissue in Danio rerio: embryo (low level of expression in the segmentation period during the embryonic development) [Liu 2005]; larva (high level expression throughout the larval stage onto maturity) [Liu 2005]; embryo (significant level of expression at the beginning of the hatching period during embryogenesis, enzyme form SULT1 ST5) [Yasuda 2005]; larva (gradual increase in expression to a high level of expression throughout the larval stage of maturity, enzyme form SULT1 ST5) [Yasuda 2005]
Subunits in Danio rerio: x * 35000, SDS-PAGE [Liu 2005]
Molecular weight in Danio rerio: 35000 Da (x * 35000, SDS-PAGE) [Liu 2005]
pH optimum in Danio rerio: 7 (with n-propyl gallate as substrate) [Liu 2005]; 6 (with beta-naphthol as substrate, two optima at pH 6.0 and at pH 9.0 with 3,3',5-triiodo-L-thyronine as substrate, enzyme form SULT1 ST5) [Yasuda 2005]; 9 (two optima at pH 6.0 and at pH 9.0 with 3,3',5-triiodo-L-thyronine as substrate, enzyme form SULT1 ST5) [Yasuda 2005]
pH range in Danio rerio: 6.5-8 (pH 6.5: about 65% of maximal activity, pH 8.0: about 60% of maximal activity, with n-propyl gallate as substrate) [Liu 2005]
Thermal stability in Danio rerio: 28-37 °C (15 min, stable) [Liu 2005]; 43 °C (15 min, about 95% loss of activity) [Liu 2005]
Cloning in Danio rerio: recombinant enzyme form SULT1 ST5 is expressed using the pGEX-2TK bacterial expression system, expression in BL21 (DE3) cells [Yasuda 2005]
Purification in Danio rerio: recombinant enzyme form SULT1 ST5 expressed in BL21 (DE3) cells [Yasuda 2005]
Names used in Danio rerio: SULT1 isoform 4 [Liu 2005]; SULT1 ST5 [Yasuda 2005]

Protein in Oryctolagus cuniculus: Q9XT99 (Q9XT99: ST1A8; Q9XT99: male New Zealand White rabbits) [Honma 2001]; Q95KM3 (SULT1A1) [Riley 2002]; SULT1C2 (O46503), Q9XT99 (SULT1C2 (O46503): ST1C5; Q9XT99: ST1A8) [Duffel 2001]
Reaction and mechanism in Oryctolagus cuniculus: 3'-phosphoadenylyl sulfate + a phenol = adenosine 3',5'-bisphosphate + an aryl sulfate (mechanism) [Duffel 2001]
Substrates and products in Oryctolagus cuniculus: 3'-phosphoadenylyl sulfate + a phenol -> adenosine 3',5'-bisphosphate + an aryl sulfate [Honma 2001, Riley 2002]; 3'-phosphoadenylylsulfate + 2-amino-4'-hydroxy-1-methyl-6-phenylimidazo[4,5-b]pyridine -> adenosine 3',5'-bisphosphate + ? (ST1A8) [Honma 2001]; 3'-phosphoadenylylsulfate + 3,4-dihydroxyphenylacetate -> adenosine 3',5'-bisphosphate + ? (ST1A8) [Honma 2001]; 3'-phosphoadenylylsulfate + 3-hydroxybenzo[a]pyrene -> adenosine 3',5'-bisphosphate + benzo[a]pyrene 3-sulfate (ST1A8) [Honma 2001]; 3'-phosphoadenylylsulfate + 4-hydroxy-3-methoxyphenylglycol -> adenosine 3',5'-bisphosphate + ? (ST1A8) [Honma 2001]; 3'-phosphoadenylylsulfate + 4-methylumbelliferone -> adenosine 3',5'-bisphosphate + ? (ST1A8) [Honma 2001]; 3'-phosphoadenylylsulfate + 4-nitrophenol -> adenosine 3',5'-bisphosphate + 4-nitrophenyl sulfate (ST1A8) [Honma 2001, Duffel 2001]; 3'-phosphoadenylylsulfate + 5,7-dihydroxyflavanone -> adenosine 3',5'-bisphosphate + ? (ST1A8) [Honma 2001]; 3'-phosphoadenylylsulfate + 5-(hydroxyphenyl)-5-(p-tolyl)-hydantoin -> adenosine 3',5'-bisphosphate + ? (ST1A8) [Honma 2001]; 3'-phosphoadenylylsulfate + 5-hydroxyindole -> adenosine 3',5'-bisphosphate + 5-indoxyl sulfate (ST1A8) [Honma 2001]; 3'-phosphoadenylylsulfate + 5-hydroxytryptophol -> adenosine 3',5'-bisphosphate + ? (ST1A8) [Honma 2001]; 3'-phosphoadenylylsulfate + 6-hydroxymelatonin -> adenosine 3',5'-bisphosphate + melatonin 6-sulfate (ST1A8) [Honma 2001, Duffel 2001]; 3'-phosphoadenylylsulfate + beta-estradiol -> adenosine 3',5'-bisphosphate + ? (ST1A8) [Honma 2001]; 3'-phosphoadenylylsulfate + dopamine -> adenosine 3',5'-bisphosphate + ? (ST1A8) [Honma 2001]; 3'-phosphoadenylylsulfate + epinephrine -> adenosine 3',5'-bisphosphate + epinephrine sulfate (ST1A8) [Honma 2001]; 3'-phosphoadenylylsulfate + harmol -> adenosine 3',5'-bisphosphate + harmol sulfate (ST1A8) [Honma 2001, Duffel 2001]; 3'-phosphoadenylylsulfate + minoxidil -> adenosine 3',5'-bisphosphate + minoxidil sulfate (ST1A8) [Honma 2001, Duffel 2001]; 3'-phosphoadenylylsulfate + naringenin -> adenosine 3',5'-bisphosphate + ? (ST1A8) [Honma 2001]; 3'-phosphoadenylylsulfate + norepinephrine -> adenosine 3',5'-bisphosphate + norepinephrine sulfate (ST1A8) [Honma 2001]; 3'-phosphoadenylylsulfate + normetanephrine -> adenosine 3',5'-bisphosphate + ? (ST1A8) [Honma 2001]; 3'-phosphoadenylylsulfate + phentolamine -> adenosine 3',5'-bisphosphate + phentolamine sulfate (ST1A8) [Honma 2001]
Substrates and products in Oryctolagus cuniculus: 3'-phosphoadenylylsulfate + sakuranetin -> adenosine 3',5'-bisphosphate + ? (ST1A8) [Honma 2001]; 3'-phosphoadenylylsulfate + salicylamide -> adenosine 3',5'-bisphosphate + 2-sulfooxybenzamide (ST1A8) [Honma 2001]; 3'-phosphoadenylylsulfate + serotonin -> adenosine 3',5'-bisphosphate + ? (ST1A8) [Honma 2001]; 3'-phosphoadenylylsulfate + troglitazone -> adenosine 3',5'-bisphosphate + troglitazone sulfate (ST1A8) [Honma 2001]; 3'-phosphoadenylylsulfate + tyramine -> adenosine 3',5'-bisphosphate + tyramine O-sulfate (ST1A8) [Honma 2001]; 3'-phosphoadenylylsulfate + umbelliferone -> adenosine 3',5'-bisphosphate + ? (ST1A8) [Honma 2001]; no activity with 5-hydroxyindole acetic acid [Honma 2001]; 3'-phosphoadenylyl sulfate + a phenol <=> adenosine 3',5'-bisphosphate + an aryl sulfate [Duffel 2001]; 3'-phosphoadenylylsulfate + 4-nitrophenol -> adenosine 3',5'-bisphosphate + 4-nitrophenyl sulfate (ST1C5) [Duffel 2001]; 3'-phosphoadenylylsulfate + dopamine -> adenosine 3',5'-bisphosphate + ? (ST1A8: no activity) [Duffel 2001]; 3'-phosphoadenylylsulfate + dopamine -> adenosine 3',5'-bisphosphate + ? (ST1C5: no activity) [Duffel 2001]; 3'-phosphoadenylylsulfate + epinephrine -> adenosine 3',5'-bisphosphate + epinephrine sulfate [Duffel 2001]; 3'-phosphoadenylylsulfate + serotonin -> adenosine 3',5'-bisphosphate + ? [Duffel 2001]; different enzyme forms show overlapping substrate specificities, overview [Duffel 2001]
KM in Oryctolagus cuniculus: 0.0033 mM for 4-nitrophenol (ST1A8, pH 7.4, 37°C) [Honma 2001]; 0.03 mM for 6-hydroxymelatonin (pH 7.4, 37°C) [Honma 2001]; 0.03 mM for 6-hydroxymelatonin (ST1A8) [Honma 2001]; 0.5 mM for dopamine (ST1A8, pH 7.4, 37°C) [Honma 2001]; kinetics [Duffel 2001]
Specific activity in Oryctolagus cuniculus: activity with diverse substrates, overview [Honma 2001]
pH optimum in Oryctolagus cuniculus: 7.4 (assay at) [Honma 2001]
Temperature optimum in Oryctolagus cuniculus: 37 °C (assay at) [Honma 2001]
Cloning in Oryctolagus cuniculus: expression in Escherichia coli M15 as His-tagged protein [Honma 2001]
Names used in Oryctolagus cuniculus: ST [Honma 2001, Duffel 2001]

Protein in Drosophila melanogaster: studied in [Hattori 2008]
Natural substrates and products in Drosophila melanogaster: 3'-phosphoadenylyl sulfate + 1-naphthol -> adenosine 3',5'-bisphosphate + 1-naphthyl sulfate (isoform ST4 shows a preference toward 1-naphtol) [Hattori 2008]; 3'-phosphoadenylyl sulfate + 4-nitrophenol -> adenosine 3',5'-bisphosphate + 4-nitrophenyl sulfate (isoform ST3 shows higher sulfating activity toward 4-nitrophenol) [Hattori 2008]; 3'-phosphoadenylyl sulfate + bisphenol A -> adenosine 3',5'-bisphosphate + ? (isoform ST3 also shows sulfating activity toward bisphenol A) [Hattori 2008]; 3'-phosphoadenylyl sulfate + dopamine -> adenosine 3',5'-bisphosphate + ? (isoform ST1 recognizes dopamine as a substrate) [Hattori 2008]; 3'-phosphoadenylyl sulfate + vanillin -> adenosine 3',5'-bisphosphate + ? (vanillin is the best substrate for isoforms ST1 and ST3) [Hattori 2008]; isoform ST4 shows low but not negligible activity toward 20-hydroxyecdysone [Hattori 2008]; no activity toward tyramine and serotonin [Hattori 2008]
Metals and ions in Drosophila melanogaster: Mg2+ (MgCl2 (10 mM) enhances isoform ST3 activity by 50%, whereas no effects of these cations are observed for isoforms ST1 and ST4) [Hattori 2008]
KM in Drosophila melanogaster: 0.0012 mM for 3'-phosphoadenylyl sulfate (isoform ST4, in 50 mM sodium phosphate, pH 6.8, at 37°C) [Hattori 2008]; 0.0021 mM for 3'-phosphoadenylyl sulfate (isoform ST1, in 50 mM sodium phosphate, pH 6.8, at 37°C) [Hattori 2008]; 0.024 mM for 3'-phosphoadenylyl sulfate (isoform ST3, in 50 mM sodium phosphate, pH 6.8, at 37°C) [Hattori 2008]; 0.037 mM for 4-nitrophenol (isoform ST4, in 50 mM sodium phosphate, pH 6.8, at 37°C) [Hattori 2008]; 0.24 mM for 4-nitrophenol (isoform ST1, in 50 mM sodium phosphate, pH 6.8, at 37°C) [Hattori 2008]; 1.3 mM for 4-nitrophenol (isoform ST3, in 50 mM sodium phosphate, pH 6.8, at 37°C) [Hattori 2008]
kcat in Drosophila melanogaster: 8.5 s-1 for 3'-phosphoadenylyl sulfate (isoform ST1, in 50 mM sodium phosphate, pH 6.8, at 37°C) [Hattori 2008]; 27 s-1 for 3'-phosphoadenylyl sulfate (isoform ST4, in 50 mM sodium phosphate, pH 6.8, at 37°C) [Hattori 2008]; 30 s-1 for 4-nitrophenol (isoform ST1, in 50 mM sodium phosphate, pH 6.8, at 37°C) [Hattori 2008]; 40.7 s-1 for 3'-phosphoadenylyl sulfate (isoform ST3, in 50 mM sodium phosphate, pH 6.8, at 37°C) [Hattori 2008]; 70 s-1 for 4-nitrophenol (isoform ST4, in 50 mM sodium phosphate, pH 6.8, at 37°C) [Hattori 2008]; 330 s-1 for 4-nitrophenol (isoform ST3, in 50 mM sodium phosphate, pH 6.8, at 37°C) [Hattori 2008]
Molecular weight in Drosophila melanogaster: 37000 Da (isoform ST2, estimated from amino acid sequence) [Hattori 2008]; 37000 Da (isoform ST3, estimated from amino acid sequence) [Hattori 2008]; 39000 Da (isoform ST1, estimated from amino acid sequence) [Hattori 2008]; 40000 Da (isoform ST1, gel filtration) [Hattori 2008]; 40000 Da (isoform ST3, gel filtration) [Hattori 2008]; 41000 Da (isoform ST4, estimated from amino acid sequence) [Hattori 2008]; 52000 Da (isoform ST4, gel filtration) [Hattori 2008]
pH optimum in Drosophila melanogaster: 6.4-6.8 (isoform ST3) [Hattori 2008]
Temperature optimum in Drosophila melanogaster: 30 °C (isoform ST4) [Hattori 2008]; 35 °C (isoform ST1) [Hattori 2008]
pH stability in Drosophila melanogaster: pH has little effect on the activities of isoforms ST1 and ST4 [Hattori 2008]
Cloning in Drosophila melanogaster: isoforms ST1, ST3, and ST4 are expressed in Escherichia coli BL21(DE3) cells [Hattori 2008]
Purification in Drosophila melanogaster: glutathione Sepharose column chromatography and glutathione Sepharose gel filtration [Hattori 2008]
Names used in Drosophila melanogaster: cytosolic sulfotransferase [Hattori 2008]; ST1 (isoform) [Hattori 2008]; ST2 (isoform) [Hattori 2008]; ST3 (isoform) [Hattori 2008]; ST4 (isoform) [Hattori 2008]; SULT [Hattori 2008]

References:
[Romain 1982] Romain, Y.; Demassieux, S.; Carriere, S. Partial purification and characterization of two isoenzymes involved in the sulfurylation of catecholamines (1982), Biochem. Biophys. Res. Commun., 106, 999-1005.
[Bartzatt 1994] Bartzatt, R.; Beckmann, J.D. Inhibition of phenol sulfotransferase by pyridoxal phosphate (1994), Biochem. Pharmacol., 47, 2087-2095.
[Fernando 1993] Fernando, P.H.P.; Sakakibara, Y.; Nakatsu, S.; Suiko, M.; Han, J.R.; Liu, M.C. Isolation and characterization of a novel microsomal membrane-bound phenol sulfotransferase from bovine liver (1993), Biochem. Mol. Biol. Int., 30, 433-441.
[Honma 2001] Honma, W.; Kamiyama, Y.; Yoshinari, K.; Sasano, H.; Shimada, M.; Nagata, K.; Yamazoe, Y. Enzymatic characterization and interspecies difference of phenol sulfotransferases, ST1A forms (2001), Drug Metab. Dispos., 29, 274-281.
[Tsoi 2002] Tsoi, C.; Morgenstern, R.; Swedmark, S. Canine sulfotransferase SULT1A1: molecular cloning, expression, and characterization (2002), Arch. Biochem. Biophys., 401, 125-133.
[Riley 2002] Riley, E.; Bolton-Grob, R.; Liyou, N.; Wong, C.; Tresillian, M.; McManus, M.E. Isolation and characterisation of a novel rabbit sulfotransferase isoform belonging to the SULT1A subfamily (2002), Int. J. Biochem. Cell Biol., 34, 958-969.
[Duffel 2001] Duffel, M.W.; Marshall, A.D.; McPhie, P.; Sharma, V.; Jakoby, W.B. Enzymatic aspects of the phenol (aryl) sulfotransferases (2001), Drug Metab. Rev., 33, 369-395.
[Liu 2005] Liu, M.Y.; Yang, Y.S.; Sugahara, T.; Yasuda, S.; Liu, M.C. Identification of a novel zebrafish SULT1 cytosolic sulfotransferase: cloning, expression, characterization, and developmental expression study (2005), Arch. Biochem. Biophys., 437, 10-19.
[Tsoi 2004] Tsoi, C.; Widersten, M.; Morgenstern, R.; Swedmark, S. Amino acid residue 247 in canine sulphotransferase SULT1D1: a new determinant of substrate selectivity (2004), Biochem. J., 378, 687-692.
[Yasuda 2005] Yasuda, S.; Kumar, A.P.; Liu, M.Y.; Sakakibara, Y.; Suiko, M.; Chen, L.; Liu, M.C. Identification of a novel thyroid hormone-sulfating cytosolic sulfotransferase, SULT1 ST5, from zebrafish (2005), FEBS J., 272, 3828-3837.
[Chodavarapu 2007] Chodavarapu, S.; Hertema, H.; Huynh, T.; Odette, J.; Miller, R.; Fullerton, A.; Alkirwi, J.; Hartsfield, D.; Padmanabhan, K.; Woods, C.; Beckmann, J.D. Reversible covalent inhibition of a phenol sulfotransferase by coenzyme A (2007), Arch. Biochem. Biophys., 457, 197-204.
[Hattori 2008] Hattori, K.; Motohashi, N.; Kobayashi, I.; Tohya, T.; Oikawa, M.; Tamura, H.O. Cloning, expression, and characterization of cytosolic sulfotransferase isozymes from Drosophila melanogaster (2008), Biosci. Biotechnol. Biochem., 72, 540-547.
[Beckmann 2020] Beckmann, J.; Chodavarapu, S.; Doyle, B. Evaluation of a conserved tryptophanyl residue in donor substrate binding and catalysis by a phenol sulfotransferase (SULT1A1) (2020), Arch. Biochem. Biophys., 695, 108621 .